Phosphate metabolism (SEED subsystem)

A scenario is the conversion of a defined substrate into a defined product. Each reaction list is pooled over the scenarios named above it and their alternative paths, so a single conversion may use only some of its reactions.

Scenario: Pyrophosphate to Orthophosphate
  H2O + PPi => 2 Phosphate + H+ (EC 3.6.1.1)
  NAD + NADPH <=> NADH + NADP (EC 1.6.1.1, 1.6.1.2, 1.6.1.3)
  H2O + Glycerone-phosphate => Phosphate + Glycerone (EC 3.1.3.1, 3.1.3.2)
  H2O + Guanosine 5'-triphosphate,3'-diphosphate => Phosphate + H+ + Guanosine 3',5'-bis(diphosphate) (EC 3.6.1.11, 3.6.1.40)